A compound

Properties
  Formula: C10H13N5O5
  Exact mass: 283.0917
  Mol weight: 283.24

The compound described above: Isoguanosine
KEGG compound C08432
Also called: Crotonoside

Cross-references
  CAS: 1818-71-9
  PubChem: 10627
  ChEBI: 3927
  KNApSAcK: C00001496
  PDB-CCD: H5F[PDBj]
  J-GLOBAL: J14.939J
